Rho associated coiled-coil containing protein kinase family
Organism: Homo sapiens
Source: HGNC, mainclass

Members (2):
1. ROCK1, ROCK2